ZNF101P2 (Homo sapiens): relations recorded in Comparative Toxicogenomics Database

ZNF101P2 is affected by aristolochic acid A [PMID 33212167].